reductive monocarboxylic acid cycle (MetaCyc pathway)

3 reactions in ModelSEED biochemistry, ordered through shared intermediates.

1. Acetyl-CoA + Formate <=> CoA + Pyruvate
  Acetyl-CoA:formate C-acetyltransferase, rxn00157; EC 2.3.1.54; dG'0 4.0 +/- 0.0 kcal/mol (openTECR)
2. CoA + Pyruvate + Oxidized-ferredoxins <=> CO2 + Acetyl-CoA + H+ + Reduced-ferredoxins
  pyruvate oxidoreductase, rxn20651; EC 1.2.7.1
3. CoA + Pyruvate + 2 Oxidized-ferredoxins <=> CO2 + Acetyl-CoA + H+ + 2 Reduced-ferredoxins
  unnamed reaction, rxn45876

Classes: Pyruvate Fermentation to Acetate; Fermentation to Lactate; Pyruvate Fermentation to Ehanol; Fermentation to Acetate; CO2 Fixation; Fermentation of Pyruvate; Fermentation to Short-Chain Fatty Acids; Fermentation to Alcohols; C1 Compound Utilization and Assimilation; ; Carboxylate Degradation; Generation of Precursor Metabolite and Energy; Degradation/Utilization/Assimilation

Contained in: superpathway of fermentation (Chlamydomonas reinhardtii)